MIBiG BGC0001991: toblerol A, toblerol B, toblerol C, toblerol D and 4 more

Organism: Methylorubrum extorquens AM1 (NCBI taxon 272630)
Biosynthetic class: PKS
Locus: NC_012811.1, positions 7676-32884
Annotation: completeness unknown, quality questionable.

Compounds
- toblerol A
- toblerol B
- toblerol C
- toblerol D
- toblerol E
- toblerol F
- toblerol G
- toblerol H

Genes, in cluster order
- MEXAM1_RS33125 (WP_003598534.1): SDR family oxidoreductase. predicted role: biosynthetic, additional; domain order PKS_KR
- MEXAM1_RS25395 (WP_003598535.1): SDR family NAD(P)-dependent oxidoreductase. predicted role: biosynthetic; domain order PP-binding - PKS_KS(Trans-AT-KS) - PKS_DH2 - PKS_KR - PP-binding - PKS_KS(Trans-AT-KS) - PKS_DHt
- MEXAM1_RS25400 (WP_003598536.1): NAD(P)-binding domain-containing protein. predicted role: biosynthetic, additional; domains FMO-like, Pyr_redox_2
- MEXAM1_RS25405 (WP_003598537.1): aminotransferase class III-fold pyridoxal phosphate-dependent enzyme. predicted role: biosynthetic, additional; domain order PKS_PP - Aminotran_3
- MEXAM1_RS25410 (WP_012753526.1): polyketide synthase. predicted role: biosynthetic, additional; domain order PKS_KS(Trans-AT-KS) - PKS_DHt
- MEXAM1_RS25415 (WP_003598540.1): acyltransferase domain-containing protein. predicted role: biosynthetic; domain order PKS_AT
- MEXAM1_RS25420 (WP_003598542.1): acyl carrier protein. predicted role: biosynthetic, additional; domain order PP-binding
- MEXAM1_RS25425 (WP_244426980.1): fatty acyl-AMP ligase. predicted role: biosynthetic, additional; domain order CAL_domain
- MEXAM1_RS25430 (WP_275450678.1): alpha/beta fold hydrolase. predicted role: biosynthetic, additional; domain order Thioesterase
- MEXAM1_RS35190 (WP_244426982.1): DUF3047 domain-containing protein
- MEXAM1_RS25440 (WP_003598550.1): cytochrome P450. predicted role: biosynthetic, additional; domains p450

References: PMID 29112783